Text mining of the figure suggests these Homo sapiens genes: CUL3, KEAP1, MAF
Text mining of the figure suggests these Mus musculus genes: Cul3, Keap1, Maf, 106821731

Caption: The Nrf2 signaling pathway.
Paper: Nrf2/Keap1/ARE signaling: Towards specific regulation. Alexey V. Ulasov, et al. Life Sci. 2022 Feb 15;291:120111-120111. PMC8557391, F2
Pathway figure: Nrf2/Keap1/ARE signaling: Towards specific regulation
